mir15a-1 (ZFIN:ZDB-MIRNAG-081208-10)
Organism: Danio rerio
Type: Gene Ontology causal activity model

Annotated activities:
- mir15a-1 acts causally upstream of or within inner ear morphogenesis [PMID 19416898]